Pathway figure: Canonical JAK-STAT signaling pathway
Paper: Potential Role of JAK-STAT Signaling Pathway in the Neurogenic-to-Gliogenic Shift in Down Syndrome Brain. Han-Chung Lee, et al. Neural Plast. 2016;2016:7434191. PMC4737457, Figure 1
Possible Homo sapiens genes, matched automatically to the figure's text: STAT6, STAT2, JAK3, TYK2, IFNA1, GC, STAT3, JAK2, STAT1, STAT4, JAK1, STAT5B, STAT5A

Caption: The canonical JAK-STAT signaling pathway. Ligands bind to corresponding receptors and allow the appropriate JAKs to phosphorylate each other, leading to their activation. Activated JAKs phosphorylate STATs, followed by subsequent dimerization of the STATs. STAT dimers are transported into the nucleus and bind the promoters of target genes to initiate transcription. The ligands include interleukins (IL-10, IL-19, IL-20, and IL-22), IFNs (IFNα, IFNβ, and IFNγ), gp130 family (IL-6, IL-11, oncostatin M, leukemia inhibitory factor, cardiotrophin-1, granulocyte colony-stimulating factor, IL-12, Leptin, and ciliary neurotrophic factor), and γ-chain (gC) family (IL-2, IL-4, IL-7, IL-9, IL-15, and IL-21).
